MNXR184021: anaerobilin synthase

Reaction: S-adenosyl-L-homocysteine + 5'-deoxyadenosine + 2 Oxidized-flavodoxins + Fe(2+) + L-methionine + anaerobilin = 2 Reduced-flavodoxins + 2 S-adenosyl-L-methionine + Heme
Not balanced or not checked.
Compounds:
- S-adenosyl-L-homocysteine (MNXM1102167; chebi:57856), C14H20N6O5S, charge 0, SMILES NC1=NC=NC2=C1N=CN2[C@@H]1O[C@H](CSCC[C@H]([NH3+])C(=O)[O-])[C@@H](O)[C@H]1O
- 5'-deoxyadenosine (MNXM1103313; chebi:17319), C10H13N5O3, charge 0, SMILES C[C@H]1O[C@@H](N2C=NC3=C2N=CN=C3N)[C@H](O)[C@@H]1O
- Oxidized-flavodoxins (MNXM1105930; seedM:cpd27758)
- Fe(2+) (MNXM1370983; chebi:29033), Fe, charge 2, SMILES [Fe+2]
- L-methionine (MNXM738804; chebi:57844), C5H11NO2S, charge 0, SMILES CSCC[C@H]([NH3+])C(=O)[O-]
- anaerobilin (MNXM818350; metacycM:CPD-19710), C35H36N4O4, charge -2, SMILES C=CC1=CNC(/C=C2/N/C(=C/C3=C(CCC(=O)[O-])C(C)=C(/C=C4/N=C(C=C)C(C)=C4C=C)N3)C(CCC(=O)[O-])=C2C)=C1C
- Reduced-flavodoxins (MNXM1107626; seedM:cpd28083)
- S-adenosyl-L-methionine (MNXM1363767; chebi:59789), C15H23N6O5S, charge 1, SMILES C[S+](CC[C@H]([NH3+])C(=O)[O-])C[C@H]1O[C@@H](N2C=NC3=C2N=CN=C3N)[C@H](O)[C@@H]1O
- Heme (MNXM78362; seedM:cpd00028), C34H30FeN4O4, charge -2, SMILES C=CC1=C(C)C2=N/C1=C\C1=C(C)C(CCC(=O)[O-])=C3/C=C4\N=C(/C=C5/C(C)=C(C=C)/C(=C/2)N5[Fe]N13)C(C)=C4CCC(=O)[O-]
EC numbers: 2.1.1.342 (anaerobilin synthase)

The same reaction in each source database:
- ModelSEED rxn41383: 2 S-Adenosyl-L-methionine + Heme + 6 H+ + 2 Reduced-flavodoxins = S-Adenosyl-homocysteine + L-Methionine + 5'-Deoxyadenosine + Fe+2 + 2 Oxidized-flavodoxins + (4Z,10Z,14E)-8,12-bis(2-carboxyethyl)-3,7,13,18-tetramethyl-1,2,17-trivinyl-23,24-dihydrobilin
